Pathway: Glycan metabolism
Organism: Arabidopsis thaliana (Mouse-ear cress)

Class: Glycan metabolism

Member: Protein EMBRYO SAC DEVELOPMENT ARREST 30, gene EDA30 (At3g03810), UniProt F4J2C8, EC 2.4.1.-
  Location: Membrane; Single-pass type II membrane protein
  Evidence for the pathway: curator inference
Member: Protein FRIABLE 1, gene FRB1 (At5g01100), UniProt Q9LFC6, EC 2.4.1.-
  Location: Golgi apparatus membrane; Single-pass type II membrane protein
  Function: Glycosyltransferase required for normal cell adhesion and cell wall integrity.
  Evidence for the pathway: curator inference
Member: O-fucosyltransferase 1, gene OFUT1 (At1g04910), UniProt Q8W486, EC 2.4.1.-
  Location: Golgi apparatus membrane; Single-pass type II membrane protein
  Evidence for the pathway: curator inference
Member: O-fucosyltransferase 10, gene OFUT10 (At1g38065), UniProt Q8LNP3, EC 2.4.1.-
  Evidence for the pathway: curator inference
Member: O-fucosyltransferase 11, gene OFUT11 (At1g38131), UniProt Q8GUM0, EC 2.4.1.-
  Location: Membrane; Single-pass type II membrane protein
  Evidence for the pathway: curator inference
Member: O-fucosyltransferase 13, gene OFUT13 (At1g52630), UniProt Q8RY81, EC 2.4.1.-
  Location: Membrane; Single-pass type II membrane protein
  Evidence for the pathway: curator inference
Member: O-fucosyltransferase 14, gene OFUT14 (At1g53770), UniProt Q501D6, EC 2.4.1.-
  Location: Membrane; Single-pass type II membrane protein
  Evidence for the pathway: curator inference
Member: O-fucosyltransferase 15, gene OFUT15 (At1g62330), UniProt F4HYR4, EC 2.4.1.-
  Location: Membrane; Single-pass type II membrane protein
  Evidence for the pathway: curator inference
Member: O-fucosyltransferase 16, gene OFUT16 (At1g76270), UniProt Q949U4, EC 2.4.1.-
  Location: Membrane; Single-pass type II membrane protein
  Evidence for the pathway: curator inference
Member: O-fucosyltransferase 19, gene OFUT19 (At2g37980), UniProt Q9SH89, EC 2.4.1.-
  Location: Membrane; Single-pass type II membrane protein
  Evidence for the pathway: curator inference
Member: O-fucosyltransferase 2, gene OFUT2 (At1g11990), UniProt F4IAL1, EC 2.4.1.-
  Location: Membrane; Single-pass type II membrane protein
  Evidence for the pathway: curator inference
Member: O-fucosyltransferase 20, gene OFUT20 (At2g44500), UniProt O64884, EC 2.4.1.-
  Location: Golgi apparatus membrane; Single-pass type II membrane protein
  Function: May play a role in the biosynthesis of matrix polysaccharides and contribute to the biomechanics and development of the plant cell wall.
  Evidence for the pathway: curator inference
Member: O-fucosyltransferase 23, gene OFUT23 (At3g05320), UniProt Q9MA87, EC 2.4.1.-
  Location: Golgi apparatus membrane; Single-pass type II membrane protein
  Function: Probable protein O-fucosyltransferase required for correct pollen tube penetration through the stigma-style interface (PubMed:29467178). May be involved in protein O-glycosylation events during pollen-pistil interactions (PubMed:29467178).
  Evidence for the pathway: curator inference
Member: O-fucosyltransferase 24, gene OFUT24 (At3g07900), UniProt Q9SFC4, EC 2.4.1.-
  Location: Membrane; Single-pass type II membrane protein
  Evidence for the pathway: curator inference
Member: O-fucosyltransferase 27, gene OFUT27 (At3g30300), UniProt Q8GZ81, EC 2.4.1.-
  Location: Membrane; Single-pass type II membrane protein
  Evidence for the pathway: curator inference
Member: O-fucosyltransferase 28, gene OFUT28 (At3g54100), UniProt Q9M393, EC 2.4.1.-
  Location: Membrane; Single-pass type II membrane protein
  Evidence for the pathway: curator inference
Member: O-fucosyltransferase 29, gene OFUT29 (At4g16650), UniProt Q8LPF8, EC 2.4.1.-
  Location: Membrane; Single-pass type II membrane protein
  Evidence for the pathway: curator inference
Member: O-fucosyltransferase 30, gene OFUT30 (At4g17430), UniProt Q1JPM5, EC 2.4.1.-
  Location: Membrane; Single-pass type II membrane protein
  Evidence for the pathway: curator inference
Member: O-fucosyltransferase 31, gene OFUT31 (At4g24530), UniProt Q7Y030, EC 2.4.1.-
  Location: Membrane; Single-pass type II membrane protein
  Evidence for the pathway: curator inference
Member: O-fucosyltransferase 35, gene OFUT35 (At5g35570), UniProt Q94BY4, EC 2.4.1.-
  Location: Membrane; Single-pass type II membrane protein
  Evidence for the pathway: curator inference
Member: O-fucosyltransferase 36, gene OFUT36 (At5g50420), UniProt Q9FK30, EC 2.4.1.-
  Location: Membrane; Single-pass type II membrane protein
  Evidence for the pathway: curator inference
Member: O-fucosyltransferase 37, gene OFUT37 (At5g63390), UniProt Q9FMW3, EC 2.4.1.-
  Location: Membrane; Single-pass type II membrane protein
  Evidence for the pathway: curator inference
Member: O-fucosyltransferase 38, gene OFUT38 (At5g64600), UniProt F4KF16, EC 2.4.1.-
  Location: Membrane; Single-pass type II membrane protein
  Evidence for the pathway: curator inference
Member: O-fucosyltransferase 39, gene OFUT39 (At5g65470), UniProt Q0WUZ5, EC 2.4.1.-
  Location: Membrane; Single-pass type II membrane protein
  Evidence for the pathway: curator inference
Member: O-fucosyltransferase 4, gene OFUT4 (At1g14970), UniProt F4HXW9, EC 2.4.1.-
  Location: Membrane; Single-pass type II membrane protein
  Evidence for the pathway: curator inference
Member: O-fucosyltransferase 5, gene OFUT5 (At1g17270), UniProt Q84WU0, EC 2.4.1.-
  Location: Membrane; Single-pass type II membrane protein
  Evidence for the pathway: curator inference
Member: O-fucosyltransferase 6, gene OFUT6 (At1g20550), UniProt F4HSU3, EC 2.4.1.-
  Location: Membrane; Single-pass type II membrane protein
  Evidence for the pathway: curator inference
Member: O-fucosyltransferase 7, gene OFUT7 (At1g22460), UniProt B7ZWR7, EC 2.4.1.-
  Location: Membrane; Single-pass type II membrane protein
  Evidence for the pathway: curator inference
Member: O-fucosyltransferase 8, gene OFUT8 (At1g29200), UniProt F4HZX7, EC 2.4.1.-
  Location: Membrane; Single-pass type II membrane protein
  Evidence for the pathway: curator inference
Member: O-fucosyltransferase 9, gene OFUT9 (At1g35510), UniProt Q8H1E6, EC 2.4.1.-
  Location: Membrane; Single-pass type II membrane protein
  Evidence for the pathway: curator inference
Member: Protein ROOT HAIR SPECIFIC 17, gene RHS17 (At4g38390), UniProt Q9SVE6, EC 2.4.1.-
  Location: Membrane; Single-pass type II membrane protein
  Evidence for the pathway: curator inference
